# SGSH
Organism: Homo sapiens
Identifier: P51688
Protein name: N-sulphoglucosamine sulphohydrolase

Regulation collected from pathway and interaction resources:
1. SUMF1 (Formylglycine-generating enzyme) activates SGSH [HINT, IntAct, Wang; PMID 15962010, 33961781]
2. Signalling regulators without a cited paper, each inhibits SGSH: CDK1, EPHB2, MAPK1, MAPK4, MAPK7 [KEGG]
3. Signalling regulators without a cited paper, each activates SGSH: CSNK1D [KEGG]

Intercellular roles and location: intracellular